Seeking anti-cancer effects among interactions with cell death mechanisms: Artemisiae Annuae Herba components and derivatives can often exert their anti-cancer effects through multiple mechanisms that induce tumor cell death
Artemisiae Annuae Herba: from anti-malarial legacy to emerging anti-cancer potential. Jing Sun, et al. Theranostics. 2025;15(15). PMC12315818, F5

Seeking anti-cancer effects among interactions with cell death mechanisms: Artemisiae Annuae Herba components and derivatives can often exert their anti-cancer effects through multiple mechanisms that induce tumor cell death. These mechanisms include A) apoptosis, potentially through activation of caspase pathways (through caspase-3 and -9) or modulation of Bcl-2 family proteins, specifically Bcl-2, BAX and BAK; B) autophagy, influenced by IL-3 and the PI3K/AKT/mTOR pathway; and C) ferroptosis, which is associated with labile iron and the Fenton reaction

Candidate Homo sapiens genes, from OCR of the figure and alias matching: PTEN, BAX, ATG3, ATG7, MTOR
